# NsrR - Rhodospirillales

Organism: Rhodospirillales
Source: RegPrecise 3
Regulator type: Transcription factor
Regulation mode: repressor
Genomes: Gluconacetobacter diazotrophicus PAl 5 (3 genes); Magnetospirillum magnetotacticum MS-1 (2 genes); Gluconobacter oxydans 621H (2 genes); Granulibacter bethesdensis CGDNIH1 (2 genes); Acetobacter pasteurianus IFO 3283-01 (3 genes)
Most common sites: GATGCATCGTTTTTACATC, GATGTAAAAACGATGCATC, GGTATATTTTAATTGCATC, GGTTCATATCGAATGAACC, GGTTCATTCGATATGAACC, GATGCAATTAAAATATACC

Regulated gene orthologs, most conserved first:
- hmp (Flavohemoprotein (Hemoglobin-like protein) (Flavohemoglobin) (Nitric oxide dioxygenase) (EC 1.14.12.17)): 5 of 5 genomes (Gdia_1514, Magn03002344, GOX0861, GbCGDNIH1_1674, APA01_21890)
- nsrR (Nitrite-sensitive transcriptional repressor NsrR): 5 of 5 genomes (Gdia_1513, Magn03002343, GOX0860, GbCGDNIH1_1673, APA01_05530)
- PF04343 (protein of unknown function DUF488): 2 of 5 genomes (Gdia_1515, APA01_05520)

Biological process: Nitrosative stress response
Effector: Nitric oxide
Regulator family: Rrf2
